# NDFIP1
Organism: Homo sapiens

Complexes listed under this subunit:
- HT_DM_Cluster219: BRI3, ABCG1, NDFIP1, NDFIP2 [Compleat; PMID 22036573]